MACF1 (microtubule actin crosslinking factor 1)
Homo sapiens, PhosphoSitePlus regulatory sites

Protein type: Actin-binding; Cytoskeletal; Motility/polarity/chemotaxis
UniProt: Q9UPN3

Modified sites with a known effect (10):
- S7222 phosphorylation: FRSRGRRsKPSSRAA | function: intracellular localization | process: cell motility, induced; cytoskeletal reorganization | note: inhibits localization along microtubules, alters organization of microtubules, regulates skin wound repair, SC migration | PMID 21295697
- S7226 phosphorylation: GRRSKPSsRAASPTR | function: intracellular localization | process: cell motility, induced; cytoskeletal reorganization | note: inhibits localization along microtubules, alters organization of microtubules, regulates skin wound repair, SC migration | PMID 21295697
- S7230 phosphorylation: KPSSRAAsPTRSSSS | function: intracellular localization | process: cell motility, induced; cytoskeletal reorganization | note: inhibits localization along microtubules, alters organization of microtubules, regulates skin wound repair, SC migration | PMID 21295697
- S7234 phosphorylation: RAASPTRsSSSASQS | function: intracellular localization | process: cell motility, induced; cytoskeletal reorganization | note: inhibits localization along microtubules, alters organization of microtubules, regulates skin wound repair, SC migration | PMID 21295697
- S7310 phosphorylation: ADPKKSAsRPGSRAG | function: intracellular localization | process: cell motility, induced; cytoskeletal reorganization | note: inhibits localization along microtubules, alters organization of microtubules, regulates skin wound repair, SC migration | PMID 21295697
- S7314 phosphorylation: KSASRPGsRAGSRAG | function: intracellular localization | process: cell motility, induced; cytoskeletal reorganization | note: inhibits localization along microtubules, alters organization of microtubules, regulates skin wound repair, SC migration | PMID 21295697
- S7318 phosphorylation: RPGSRAGsRAGSRAS | function: intracellular localization | process: cell motility, induced; cytoskeletal reorganization | note: inhibits localization along microtubules, alters organization of microtubules, regulates skin wound repair, SC migration | PMID 21295697
- S7322 phosphorylation: RAGSRAGsRASSRRG | function: intracellular localization | process: cell motility, induced; cytoskeletal reorganization | note: inhibits localization along microtubules, alters organization of microtubules, regulates skin wound repair, SC migration | PMID 21295697
- S7326 phosphorylation: RAGSRASsRRGSDAS | function: intracellular localization | process: cell motility, induced; cytoskeletal reorganization | note: inhibits localization along microtubules, alters organization of microtubules, regulates skin wound repair, SC migration | PMID 21295697
- S7330 phosphorylation: RASSRRGsDASDFDL | function: intracellular localization | process: cell motility, induced; cytoskeletal reorganization | note: inhibits localization along microtubules, alters organization of microtubules, regulates skin wound repair, SC migration | PMID 21295697
